# Narcotoline hemiacetal
KEGG compound C21600

Properties
* Formula: C21H23NO7
* Exact mass: 401.1475
* Mol weight: 401.41

Reactions
* 4'-O-Desmethylpapaveroxine <=> Narcotoline hemiacetal (R11695)
* Narcotoline hemiacetal + NAD+ <=> Narcotoline + NADH + H+ (R11696, EC 1.1.1.415)

Pathways
* Isoquinoline alkaloid biosynthesis (map00950)
* Biosynthesis of secondary metabolites (map01110)

Cross-references
* PubChem: 340125658
